Npr2 mouse PMID:20616347
Organism: Mus musculus
Type: Gene Ontology causal activity model
Gene products: Npr2

Activities:
1. activity of Npr2 [PMID 20616347]
   part of: c-di-GMP signaling [PMID 20616347]

2. activity of Npr2 [PMID 20616347]
   part of: response to hormone [PMID 20616347]

3. activity of Npr2 [PMID 20616347]
   part of: digestive tract morphogenesis [PMID 20616347]